# DBF4-dependent CDC7 kinase complex
Organism: Saccharomyces cerevisiae S288C
Complex Portal accession: CPX-867
Also called: DDK complex; Dbf4-dependent protein kinase complex

Serine/threonine-protein kinase essential for the initiation of DNA replication. Associates with replication origins where it phosphorylates components of the prereplicative complex including the MCM helicase (CPX-2944). Has post-replicative functions in meiosis and is essential for double-strand break formation and kinetochore localization of monopolin.

Gene Ontology: Dbf4-dependent protein kinase complex (GO:0031431); protein serine/threonine kinase activity (GO:0004674); ATP binding (GO:0005524); nucleus (GO:0005634); mitotic DNA replication checkpoint signaling (GO:0033314); centrosome (GO:0005813); mitotic intra-S DNA damage checkpoint signaling (GO:0031573)

Components:
1. CDC7 (Cell division control protein 7, UniProt P06243)
2. DBF4 (DDK kinase regulatory subunit DBF4, UniProt P32325)

EC: 2.7.11.1
Rhea reactions: RHEA:17989, RHEA:46608
Evidence: physical interaction evidence used in manual assertion (ECO:0000353); intact:EBI-2112988
References: PMID 28025497, PMID 17018296